BTK (Bruton agammaglobulinemia tyrosine kinase)
Signalling relations curated in SPIKE. Organism: Homo sapiens.

- Upstream: BTK activates (+) BTK by phosphorylation [Rawlings 1996, PMID 8629002]
- Upstream: PRKCB inhibits (-) BTK by phosphorylation [Kang 2001, PMID 11598012]
- Upstream: LYN activates (+) BTK by phosphorylation [Rawlings 1996, PMID 8629002]
- Upstream: JAK1 activates (+) BTK by phosphorylation [Takahashi-Tezuka 1997, PMID 9178903]
- Upstream: ABL1 inhibits (-) BTK by phosphorylation [Colicelli 2010, PMID 20841568] [Backesjo 2002, PMID 12445832]
- Downstream: BTK inhibits (-) TIRAP by phosphorylation [Li 2010, PMID 19775907]
- Downstream: BTK activates (+) GTF2I by phosphorylation [Mani 1997, PMID 9020138]
- Downstream: BTK activates (+) BTK by phosphorylation [Rawlings 1996, PMID 8629002]
- Downstream: BTK activates (+) PLCG2 by phosphorylation [Kim 2004, PMID 15509800]
- Downstream: BTK activates (+) PIK3AP1 by phosphorylation [Okada 2000, PMID 11163197]
- Downstream: BTK activates (+) PLCG1 by phosphorylation [Humphries 2004, PMID 15184383]
- Interacts with: EWSR1 (IP) [PMID 16713569]; PRKCQ (Y2H) [PMID 11788586, 17145710]; PIP4K2A [PMID 14614854]; KIT [PMID 15007095]; IRAK1 [PMID 12724322]; PIP5K1C [PMID 15046600]; PIP4K2B [PMID 15046600]; PIP5K1A [PMID 15046600]; PIP5K1B [PMID 15046600]; IGHM (IP) [PMID 16713569]; CMTM3 [PMID 15087455]; BLNK [PMID 10556826]; PIP4K2C [PMID 15046600]; TNFRSF10A [PMID 15007095]; IBTK (IP) [PMID 11577348]; CBL [PMID 7629518]; CD19 [PMID 12023340]; BTK [PMID 11231015, 11577348]; BTK [PMID 11231015, 11577348]; TLR4 [PMID 12724322]; FCER1G (Y2H) [PMID 17145710]; SH3BP5 (Y2H) [PMID 9571151, 10339589, 17145710]; MYD88 (CHIP) [PMID 12724322]; TLR6 [PMID 12724322]; FASLG [PMID 19807924]
- Interacts with: GTF2I (Y2H) [PMID 9012831, 17145710]; TLR8 [PMID 12724322]; ARID3A [PMID 15203319]; TLR9 [PMID 12724322]; GRB2 (Y2H) [PMID 20936779]